Riboflavin biosynthesis in Mycobacteroides abscessus (strain ATCC 19977 / DSM 44196 / CCUG 20993 / CIP 104536 / JCM 13569 / NCTC 13031 / TMC 1543 / L948) (Mycobacterium abscessus)

Class: Cofactor biosynthesis

Sub-pathway: 2-hydroxy-3-oxobutyl phosphate from D-ribulose 5-phosphate
Step 1 of 1: Riboflavin biosynthesis protein RibBA, gene ribBA (MAB_2796c), UniProt B1MCA4, EC 4.1.99.12, 3.5.4.25
  D-ribulose 5-phosphate = (2S)-2-hydroxy-3-oxobutyl phosphate + formate + H(+) [RHEA:18457]
  GTP + 4 H2O = 2,5-diamino-6-hydroxy-4-(5-phosphoribosylamino)-pyrimidine + formate + 2 phosphate + 3 H(+) [RHEA:23704]
  Cofactors: Mg(2+), Mn(2+), Zn(2+)
  Function: Catalyzes the conversion of D-ribulose 5-phosphate to formate and 3,4-dihydroxy-2-butanone 4-phosphate.
  Function: Catalyzes the conversion of GTP to 2,5-diamino-6-ribosylamino-4(3H)-pyrimidinone 5'-phosphate (DARP), formate and pyrophosphate.
  Evidence for the pathway: by sequence model

Sub-pathway: 5-amino-6-(D-ribitylamino)uracil from GTP
Step 1 of 4: Riboflavin biosynthesis protein RibBA, gene ribBA (MAB_2796c), UniProt B1MCA4, EC 4.1.99.12, 3.5.4.25
  D-ribulose 5-phosphate = (2S)-2-hydroxy-3-oxobutyl phosphate + formate + H(+) [RHEA:18457]
  GTP + 4 H2O = 2,5-diamino-6-hydroxy-4-(5-phosphoribosylamino)-pyrimidine + formate + 2 phosphate + 3 H(+) [RHEA:23704]
  Cofactors: Mg(2+), Mn(2+), Zn(2+)
  Evidence for the pathway: by sequence model

Sub-pathway: riboflavin from 2-hydroxy-3-oxobutyl phosphate and 5-amino-6-(D-ribitylamino)uracil
Step 1 of 2: 6,7-dimethyl-8-ribityllumazine synthase, gene ribH (MAB_2795c), UniProt B1MCA3, EC 2.5.1.78
  (2S)-2-hydroxy-3-oxobutyl phosphate + 5-amino-6-(D-ribitylamino)uracil = 6,7-dimethyl-8-(1-D-ribityl)lumazine + phosphate + 2 H2O + H(+) [RHEA:26152]
  Function: Catalyzes the formation of 6,7-dimethyl-8-ribityllumazine by condensation of 5-amino-6-(D-ribitylamino)uracil with 3,4-dihydroxy-2-butanone 4-phosphate. This is the penultimate step in the biosynthesis of riboflavin.
  Evidence for the pathway: by sequence model
